Complex: Sur2 subcomplex of mediator
Organism: Mus musculus
Source: CORUM 5.0

Subunits:
1. Med16
2. Med23
3. Med24